Organism: Hyphomonas neptunium (strain ATCC 15444)

Member: Phosphate acyltransferase, gene plsX (HNE_1161), UniProt Q0C313, EC 2.3.1.274
  a fatty acyl-[ACP] + phosphate = an acyl phosphate + holo-[ACP] [RHEA:42292]
  Location: Cytoplasm
  Evidence for the pathway: by sequence model
Member: Glycerol-3-phosphate acyltransferase, gene plsY (HNE_2147), UniProt Q0C099, EC 2.3.1.275
  an acyl phosphate + sn-glycerol 3-phosphate = a 1-acyl-sn-glycero-3-phosphate + phosphate [RHEA:34075]
  Location: Cell inner membrane; Multi-pass membrane protein
  Evidence for the pathway: by sequence model

Pathway: phospholipid metabolism (lipid metabolism) in Hyphomonas neptunium (strain ATCC 15444).
